Pathway figure: Green Tea Extract Rich in Epigallocatechin-3-Gallate Prevents Fatty Liver by AMPK Activation via LKB1 in Mice Fed a High-Fat Diet
Paper: Green Tea Extract Rich in Epigallocatechin-3-Gallate Prevents Fatty Liver by AMPK Activation via LKB1 in Mice Fed a High-Fat Diet. Aline B. Santamarina, et al. PLoS One. 2015;10(11):e0141227. PMC4633218, F7
Possible Homo sapiens genes, matched automatically to the figure's text: SIRT1, ADIPOR2, FAS

Caption: Statement from mechanism by which EGCG promotes increase in adiponectin and performs activation on the signaling of AMPK via LKB1 inhibiting mediators responsible for the synthesis of fatty acids and de novo lipogenesis. (Liver and DNA- from FreeDigitalPhotos.net).
